5-fluorouridine + ATP = 5-fluorouridine 5'-phosphate + ADP + H(+)
Rhea reaction RHEA:63916

Left side:
- 5-fluorouridine: CHEBI:40154; formula C9H11FN2O6, charge 0; SMILES O=c1[nH]c(=O)n([C@@H]2O[C@H](CO)[C@@H](O)[C@H]2O)cc1F
- ATP [ATP(4−)]: CHEBI:30616; formula C10H12N5O13P3, charge -4; SMILES Nc1ncnc2c1ncn2[C@@H]1O[C@H](COP(=O)([O-])OP(=O)([O-])OP(=O)([O-])[O-])[C@@H](O)[C@H]1O
Right side:
- 5-fluorouridine 5'-phosphate [5-fluorouridine 5'-monophosphate(2−)]: CHEBI:147410; formula C9H10FN2O9P, charge -2; SMILES O=c1[nH]c(=O)n([C@@H]2O[C@H](COP(=O)([O-])[O-])[C@@H](O)[C@H]2O)cc1F
- ADP [ADP(3−)]: CHEBI:456216; formula C10H12N5O10P2, charge -3; SMILES Nc1ncnc2c1ncn2[C@@H]1O[C@H](COP(=O)([O-])OP(=O)([O-])[O-])[C@@H](O)[C@H]1O
- H(+) [hydron]: CHEBI:15378; formula H, charge 1; SMILES [H+]
Reaction SMILES (left to right): O=C1NC(=O)N([C@@H]2O[C@H](CO)[C@@H](O)[C@H]2O)C=C1F.NC1=NC=NC2=C1N=CN2[C@@H]1O[C@H](COP(=O)([O-])OP(=O)([O-])OP(=O)([O-])[O-])[C@@H](O)[C@H]1O>>O=C1NC(=O)N([C@@H]2O[C@H](COP(=O)([O-])[O-])[C@@H](O)[C@H]2O)C=C1F.NC1=NC=NC2=C1N=CN2[C@@H]1O[C@H](COP(=O)([O-])OP(=O)([O-])[O-])[C@@H](O)[C@H]1O.[H+]
Status: approved, chemically balanced.

Literature: PMID:11306702
